CellML model, repository ModelEngineering/ExplorerSB: Model Status

Publication: PMID 1785860

This model has been curated and unit-checked by Penny Noble of Oxford University and supports simulation of multiple action potentials. This model is known to run in COR and OpenCell.
Introduction: The idea that sodium-calcium exchange might generate a current during cardiac electrical activity was first raised as a possible mechanism for the pathological situation when calcium-overloaded tissue generates the transient inward current responsible for ectopic beating. This was one of the mechanisms proposed by Kass, Lederer, Tsien, and Weingart in 1978. Mullins had already suggested on theoretical grounds that a variety of currents flowing across the cardiac cell membrane might be carried by sodium-calcium exchange. With regard to the transient inward current, the evidence that it is carried mostly (though not entirely) by sodium-calcium exchange is now very strong in ventricular cells,4 and it has proved possible to reproduce this mechanism in computer models of cardiac electrical activity. The purpose of the present paper is to review the evidence, experimental and theoretical, for a major role of the sodium-calcium exchange current during normal cardiac rhythm.
Brown et al. and Arlock and Noble recorded slow components of inward current following the calcium current that were attributed to sodium-calcium exchange activated by the intracellular calcium transient, while Mitchell et al. and Schouten and ter Keurs showed that the exchange current could play a major role in maintaining the late low plateau in rat ventricular cells. Several years previously Simurda et al. showed that a component of inward current during weak depolarizations is directly proportional to contractile force, suggesting that it was calcium activated.
Until 1987 it has to be admitted that these explanations were always subject to the criticism that the currents concerned were measured in highly complex situations with many other current components also present. Of course, if the role of sodium-calcium exchange during normal cellular activity is to be assessed, such experiments are necessary, and we will describe more of them later in this paper. But they need to be backed up by experiments done under conditions where the exchange current is isolated from other components. This was first achieved by Kimura, Miyamae, and Noma in 1987. The results were very relevant indeed, not only because they showed the electrogenic nature of the sodium-calcium exchange in cardiac cells (including demonstrating that its most likely stoichiometry was 3 : 1) but also because the current-voltage relations obtained were very similar to those required theoretically in modeling work to explain the results obtained in normal beating cardiac tissue.
It is no longer necessary, therefore, to prove the hypothesis that sodium-calcium exchange contributes a significant electric current. The question now is rather a functional one: How large can this current be and can it be sufficient to be primarily responsible for maintaining calcium balance in the heart by generating the major component of calcium efflux? This is the hypothesis that led to the experimental and modeling work done by Hilgemann and Noble. In this paper, we will describe experiments done on atrial and ventricular cells that attempt to refine this hypothesis. We will raise the question of how the contribution of sodium-calcium exchange to the action potential varies with the region of the heart from which the cells come, with the ionic concentration levels (in particular of internal ion concentrations) and with inotropic state.
model diagram A schematic diagram describing the current flows across the cell membrane that are captured in the Noble 1991 model.
The complete original paper reference is cited below:
The Role of Sodium-Calcium Exchange During the Cardiac Action Potential, by Noble D, Noble SJ, Bett GC, Earm YE, Ho WK, So IK, Annals of the New York Academy of Sciences 1991;639:334-53. PubMed ID: 1785860

Component membrane
  values: V = -93.74 millivolt, R = 8314.47 joule per kilomole kelvin, T = 310 kelvin, F = 96485.3 coulomb per mole, Cm = 9.5e-05 microF, stim_start = 0.1 second, stim_end = 100 second, stim_period = 1 second, stim_duration = 0.002 second, stim_amplitude = -6 nanoA
  i_Stim = {stim_amplitude if time >= stim_start and time <= stim_end and time - stim_start - floor((time - stim_start) / stim_period) * stim_period <= stim_duration; otherwise 0}
  d(V)/dtime = (-1) / Cm * (i_Stim + i_K1 + i_to + i_K + i_b_K + i_NaK + i_Na + i_b_Na + i_Ca_L_Na + i_NaCa + i_Ca_L_Ca + i_Ca_L_K + i_b_Ca)
Component reversal_potentials
  E_Na = R * T / F * ln(Na_o / Na_i)
  E_K = R * T / F * ln(K_o / K_i)
  E_Ca = 0.5 * R * T / F * ln(Ca_o / Ca_i)
  E_mh = R * T / F * ln((Na_o + 0.12 * K_o) / (Na_i + 0.12 * K_i))
Component time_independent_potassium_current
  values: K_mk1 = 10 millimolar, g_K1 = 1 microS
  i_K1 = g_K1 * K_o / (K_o + K_mk1) * (V - E_K) / (1 + exp((V - E_K - 10) * F * 2 / (R * T)))
Component time_dependent_potassium_current
  values: i_K_max = 1 nanoA
  I_K = i_K_max * (K_i - K_o * exp((-V) * F / (R * T))) / 140
  i_K = x * I_K
Component time_dependent_potassium_current_x_gate
  values: x = 0.00938587
  E0xa = V + 50
  alpha_x = 0.5 * exp(0.0826 * E0xa) / (1 + exp(0.057 * E0xa))
  E0xb = V + 20
  beta_x = 1.3 * exp((-0.06) * E0xb) / (1 + exp((-0.04) * E0xb))
  d(x)/dtime = alpha_x * (1 - x) - beta_x * x
Component potassium_background_current
  values: g_bk = 0.0006 microS
  i_b_K = g_bk * (V - E_K)
Component fast_sodium_current
  values: g_Na = 2.5 microS
  i_Na = g_Na * m^3 * h * (V - E_mh)
Component fast_sodium_current_m_gate
  values: m = 0.00143406, delta_m = 1e-05 millivolt
  E0_m = V + 41
  alpha_m = {2000 if abs(E0_m) < delta_m; otherwise 200 * E0_m / (1 - exp((-0.1) * E0_m))}
  beta_m = 8000 * exp((-0.056) * (V + 66))
  d(m)/dtime = alpha_m * (1 - m) - beta_m * m
Component fast_sodium_current_h_gate
  values: h = 0.995414, shift_h = 0 millivolt
  alpha_h = 20 * exp((-0.125) * (V + 75 - shift_h))
  beta_h = 2000 / (1 + 320 * exp((-0.1) * (V + 75 - shift_h)))
  d(h)/dtime = alpha_h * (1 - h) - beta_h * h
Component sodium_background_current
  values: g_bna = 0.0006 microS
  i_b_Na = g_bna * (V - E_Na)
Component L_type_Ca_channel
  values: P_Ca_L = 0.25 nanoA per millimolar, P_CaK = 0.002, P_CaNa = 0.01
  i_Ca_L_Ca = 4 * P_Ca_L * d * f * (V - 50) * F / (R * T) / (1 - exp((-(V - 50)) * F * 2 / (R * T))) * (Ca_i * exp(100 * F / (R * T)) - Ca_o * exp((-(V - 50)) * F * 2 / (R * T)))
  i_Ca_L_K = P_CaK * P_Ca_L * d * f * (V - 50) * F / (R * T) / (1 - exp((-(V - 50)) * F / (R * T))) * (K_i * exp(50 * F / (R * T)) - K_o * exp((-(V - 50)) * F / (R * T)))
  i_Ca_L_Na = P_CaNa * P_Ca_L * d * f * (V - 50) * F / (R * T) / (1 - exp((-(V - 50)) * F / (R * T))) * (Na_i * exp(50 * F / (R * T)) - Na_o * exp((-(V - 50)) * F / (R * T)))
  i_Ca_L = i_Ca_L_Ca + i_Ca_L_K + i_Ca_L_Na
Component L_type_Ca_channel_d_gate
  values: d = 1.91822e-08, speed_d = 3
  E0_d = V + 24 - 5
  alpha_d = {120 if abs(E0_d) < 0.0001; otherwise 30 * E0_d / (1 - exp((-E0_d) / 4))}
  beta_d = {120 if abs(E0_d) < 0.0001; otherwise 12 * E0_d / (exp(E0_d / 10) - 1)}
  d(d)/dtime = speed_d * (alpha_d * (1 - d) - beta_d * d)
Component L_type_Ca_channel_f_gate
  values: f = 1, speed_f = 0.5, delta_f = 0.0001 millivolt
  E0_f = V + 34
  alpha_f = {25 if abs(E0_f) < delta_f; otherwise 6.25 * E0_f / (exp(E0_f / 4) - 1)}
  beta_f = 50 / (1 + exp((-1) * (V + 34) / 4))
  d(f)/dtime = speed_f * (alpha_f * (1 - f) - beta_f * f)
Component calcium_background_current
  values: g_bca = 0.00025 microS
  i_b_Ca = g_bca * (V - E_Ca)
Component transient_outward_current
  values: g_to = 0.005 microS, g_tos = 0
  i_to = g_to * (g_tos + s * (1 - g_tos)) * r * (V - E_K)
Component transient_outward_current_s_gate
  values: s = 0.997645
  alpha_s = 0.033 * exp((-V) / 17)
  beta_s = 33 / (1 + exp((-0.125) * (V + 10)))
  d(s)/dtime = alpha_s * (1 - s) - beta_s * s
Component transient_outward_current_r_gate
  values: r = 1.60425e-08
  d(r)/dtime = 333 * (1 / (1 + exp((-(V + 4)) / 5)) - r)
Component sodium_potassium_pump
  values: i_NaK_max = 0.7 nanoA, K_mK = 1 millimolar, K_mNa = 40 millimolar
  i_NaK = i_NaK_max * K_o / (K_mK + K_o) * Na_i / (K_mNa + Na_i)
Component sodium_calcium_exchanger
  values: k_NaCa = 0.0005 nanoA, n_NaCa = 3, d_NaCa = 0, gamma = 0.5
  i_NaCa = k_NaCa * (exp(gamma * (n_NaCa - 2) * V * F / (R * T)) * Na_i^n_NaCa * Ca_o - exp((gamma - 1) * (n_NaCa - 2) * V * F / (R * T)) * Na_o^n_NaCa * Ca_i) / ((1 + d_NaCa * (Ca_i * Na_o^n_NaCa + Ca_o * Na_i^n_NaCa)) * (1 + Ca_i / 0.0069))
Component sarcoplasmic_reticulum_calcium_pump
  values: K_cyca = 0.0003 millimolar, K_xcs = 0.4, K_srca = 0.5 millimolar, alpha_up = 0.4 millimolar per second, beta_up = 0.03 millimolar per second
  K_1 = K_cyca * K_xcs / K_srca
  K_2 = Ca_i + Ca_up * K_1 + K_cyca * K_xcs + K_cyca
  i_up = Ca_i / K_2 * alpha_up - Ca_up * K_1 / K_2 * beta_up
Component calcium_translocation
  i_trans = 50 * (Ca_up - Ca_rel)
Component calcium_release
  values: K_leak_rate = 0 per second, K_m_Ca = 0.0005 millimolar, K_m_rel = 250 per second, ActFrac = 0.0026704, ProdFrac = 0.522949
  VoltDep = exp(0.08 * (V - 40))
  RegBindSite = (Ca_i / (Ca_i + K_m_Ca))^2
  ActRate = 500 * RegBindSite
  InactRate = 60 + 500 * RegBindSite
  PrecFrac = 1 - ActFrac - ProdFrac
  d(ActFrac)/dtime = PrecFrac * ActRate - ActFrac * InactRate
  d(ProdFrac)/dtime = ActFrac * InactRate - 1 * ProdFrac
  i_rel = ((ActFrac / (ActFrac + 0.25))^2 * K_m_rel + K_leak_rate) * Ca_rel
Component extracellular_sodium_concentration
  values: Na_o = 140 millimolar
Component intracellular_sodium_concentration
  values: Na_i = 7.50547 millimolar
  d(Na_i)/dtime = (-1) / (1 * V_i * F) * (i_Na + i_b_Na + 3 * i_NaK + 3 * i_NaCa + i_Ca_L_Na)
Component extracellular_calcium_concentration
  values: Ca_o = 2 millimolar
Component extracellular_potassium_concentration
  values: K_o = 4 millimolar
Component intracellular_potassium_concentration
  values: K_i = 136.604 millimolar
  d(K_i)/dtime = (-1) / (1 * V_i * F) * (i_K1 + i_K + i_Ca_L_K + i_to + i_b_K - 2 * i_NaK)
Component intracellular_calcium_concentration
  values: Ca_i = 1.34858e-05 millimolar, Ca_up = 0.593338 millimolar, Ca_rel = 0.591323 millimolar, Ca_Calmod = 0.000524571 millimolar, Ca_Trop = 0.000334772 millimolar, Calmod = 0.02 millimolar, Trop = 0.05 millimolar, alpha_Calmod = 100000 per millimolar second, beta_Calmod = 50 per second, alpha_Trop = 100000 per millimolar second, beta_Trop = 200 per second, radius = 0.012 micrometre, length = 0.074 micrometre, V_rel_ratio = 0.1, V_e_ratio = 0.4, V_up_ratio = 0.01
  V_Cell = 3.14159 * radius^2 * length
  V_i_ratio = 1 - V_e_ratio - V_up_ratio - V_rel_ratio
  V_i = V_Cell * V_i_ratio
  d(Ca_i)/dtime = (-1) / (2 * 1 * V_i * F) * (i_Ca_L_Ca + i_b_Ca - 2 * i_NaCa) + i_rel * V_rel_ratio / V_i_ratio - d(Ca_Calmod)/dtime - d(Ca_Trop)/dtime - i_up
  d(Ca_up)/dtime = V_i_ratio / V_up_ratio * i_up - i_trans
  d(Ca_rel)/dtime = V_up_ratio / V_rel_ratio * i_trans - i_rel
  d(Ca_Calmod)/dtime = alpha_Calmod * Ca_i * (Calmod - Ca_Calmod) - beta_Calmod * Ca_Calmod
  d(Ca_Trop)/dtime = alpha_Trop * Ca_i * (Trop - Ca_Trop) - beta_Trop * Ca_Trop